# 2-Hydroxyiminostilbene <=> 2H-Dibenz[b,f]azepin-2-one
KEGG reaction R08319

## Equation
2-Hydroxyiminostilbene <=> 2H-Dibenz[b,f]azepin-2-one

## Compounds
* 2-Hydroxyiminostilbene (C16604, C14H11NO)
* 2H-Dibenz[b,f]azepin-2-one (C16605, C14H9NO)

## Substrate-product pairs
* 2-Hydroxyiminostilbene / 2H-Dibenz[b,f]azepin-2-one (RC02275)

## Pathways
* Drug metabolism - cytochrome P450 (map00982)

## Comment
* unclear reaction
* incomplete reaction
